HAP1
Organism: Homo sapiens
Identifier: P54257
Protein name: Huntingtin-associated protein 1

Regulation collected from pathway and interaction resources:
- Signalling regulators without a cited paper, each activates HAP1: CIITA [KEGG]
- Signalling regulators without a cited paper, each inhibits HAP1: TBPL2 [KEGG]
- SSB (Lupus La protein) represses transcription of HAP1 [TRRUST; PMID 11781104]
- Binding partners, no direction known: ATP5MF [HPRD, SPIKE; PMID 16169070, 16713569]; BARD1 [HPRD, Lit-BM-17, SPIKE; PMID 15383276, 16713569]; C8orf33 [HPRD, Lit-BM-17, SPIKE; PMID 16169070, 21900206, 17145710]; CBX8 [HPRD, SPIKE; PMID 16169070, 16713569]; CDK5RAP2 [HPRD, SPIKE; PMID 16169070, 16713569]; CFAP263 [HPRD, SPIKE; PMID 16169070, 17145710]; COL9A2 [HPRD, SPIKE; PMID 16169070, 16713569]; CRIP1 [HPRD, SPIKE; PMID 16169070, 16713569]; DDX49 [HPRD, SPIKE; PMID 16169070, 16713569]; EIF3E [HPRD, SPIKE; PMID 16169070, 16713569]; GADD45G [HPRD, Lit-BM-17; PMID 15383276]; GIT1 [HPRD, Lit-BM-17; PMID 15383276]; HAP1 [HINT, HPRD, Lit-BM-17; PMID 9361024, 9798945, 15383276]; HGS [HINT, HPRD, HuRI, SPIKE; PMID 12021262, 16713569]; HMOX2 [HPRD, Lit-BM-17, SPIKE; PMID 16169070, 21900206, 16713569]; KAT5 [HPRD, Lit-BM-17; PMID 15383276]; KATNBL1 [HPRD, SPIKE; PMID 16169070, 17145710]; MPP3 [HPRD, SPIKE; PMID 16169070, 16713569]; MRPS9 [HPRD, SPIKE; PMID 16169070, 16713569]; NAP1L5 [HPRD, SPIKE; PMID 16169070, 16713569]; NDUFB9 [HPRD, SPIKE; PMID 16169070, 16713569]; NIPSNAP3A [HPRD, SPIKE; PMID 16169070, 16713569]; NOP53 [HPRD, SPIKE; PMID 16169070, 16713569]; PCM1 [HPRD, SPIKE; PMID 9361024, 16713569]; PDCD7 [HPRD, SPIKE; PMID 16169070, 16713569]; PFDN1 [HPRD, SPIKE; PMID 16169070, 16713569]; POLB [SPIKE; PMID 9207062]; PPID [HPRD, SPIKE; PMID 16169070, 16713569]; PPOX [HPRD, SPIKE; PMID 16169070, 16713569]; PSMD11 [HPRD, SPIKE; PMID 16169070, 16713569]
- Binding partners, no direction known: RER1 [HPRD, SPIKE; PMID 16169070, 16713569]; RPS10 [HPRD, Lit-BM-17, SPIKE; PMID 16169070, 21900206, 16713569]; RPS25 [HPRD, SPIKE; PMID 16169070, 16713569]; SNAPIN [HPRD, SPIKE; PMID 16169070, 16713569]; SRSF4 [HPRD, SPIKE; PMID 16169070, 16713569]; STX5 [HPRD, SPIKE; PMID 16169070, 16713569]; TAF1D [HPRD, Lit-BM-17, SPIKE; PMID 16169070, 21900206]; TBP [HPRD, SPIKE; PMID 16713569]; TIMM17A [HPRD, SPIKE; PMID 16169070, 16713569]; TNNT3 [HPRD, SPIKE; PMID 16169070, 16713569]; TOMM20 [HPRD, SPIKE; PMID 16169070, 16713569]; TSPYL1 [HPRD, SPIKE; PMID 16169070, 16713569]; UTP3 [HPRD, SPIKE; PMID 16169070]; ZNF20 [HPRD, SPIKE; PMID 16169070, 16713569]; ZNF24 [HPRD, SPIKE; PMID 16169070, 16713569]; ZNF33B [HPRD, Lit-BM-17, SPIKE; PMID 16169070, 15383276, 16713569]; ZNF691 [HPRD, SPIKE; PMID 16169070, 16713569]

Intercellular roles and location: intracellular